MOCO_RNA_motif regulon
Haemophilus ducreyi 35000HP, RegPrecise 3

Biological process: Molybdopterin biosynthesis; Molybdenum homeostasis
Effector: Molybdenum
Regulator family: RF01055
Regulog: MOCO_RNA_motif - Pasteurellales
Regulator type: RNA regulatory element
Size: 5 genes in 2 operons
Method: comparative genomics reconstruction; positions are relative to the first gene's start codon

Regulated operons:
Operon moaA-moaC-moaD-moaE
  Element: AATTATTTTTAGACT... at -107 (score 40.6)
  moaA (HD1392): Molybdenum cofactor biosynthesis protein MoaA
  moaC (HD1391): Molybdenum cofactor biosynthesis protein MoaC
  moaD (HD1390): Molybdenum cofactor biosynthesis protein MoaD
  moaE (HD1389): Molybdenum cofactor biosynthesis protein MoaE
Operon bisC
  Element: AACTTAAACGATACC... at -190 (score 63.1)
  bisC (HD1394): Biotin sulfoxide reductase, Mo2+ dependent
